EC 2.7.12.2: mitogen-activated protein kinase kinase (BRENDA) (part 5 of 10)

IC50 (continued):
- 0.005 mM for 4-(2-fluoro-4-iodoanilino)-1-(2-hydroxyethyl)-6-oxo-1,6-dihydro-3-pyridinecarboxamide (above cascade IC50); Mus musculus [Spicer 2007]
- 0.005 mM for 4-(2-fluoro-4-iodoanilino)-1-(2-hydroxyethyl)-6-oxo-1,6-dihydro-3-pyridinecarboxamide (colon26 cellular assay); Mus musculus [Spicer 2007]
- 0.005 mM for 4-(2-fluoro-4-iodoanilino)-1-methyl-6-oxo-1,6-dihydro-3-pyridinecarboxylic acid (colon26 cellular assay); Mus musculus [Spicer 2007]
- 0.0057 mM for 4-(3,4-dichlorophenylamino)-1-methyl-6-oxo-1,6-dihydro-3-pyridinecarboxamide (cascade IC50); Mus musculus [Spicer 2007]
- 0.00572 mM for 4-(3,4-dichlorophenylamino)-1-methyl-6-oxo-1,6-dihydro-3-pyridinecarboxamide (inhibition of the Raf-MEK-ERK cascade in an isolated enzyme assay); Mus musculus [Spicer 2007]
- 0.00601 mM for 1-allyl-4-(2-fluoro-4-iodoanilino)-6-oxo-1,6-dihydro-3-pyridinecarboxamide (cascade IC50); Mus musculus [Spicer 2007]
- 0.01 mM for 1-(2,3-dihydroxypropyl)-4-(2-fluoro-4-iodoanilino)-6-oxo-1,6-dihydro-3-pyridinecarboxamide (above, cascade IC50); Mus musculus [Spicer 2007]
- 0.01 mM for 1-allyl-4-(2-fluoro-4-iodoanilino)-6-oxo-1,6-dihydro-3-pyridinecarboxamide (inhibition of the Raf-MEK-ERK cascade in an isolated enzyme assay); Mus musculus [Spicer 2007]
- 0.01 mM for 4-(4-cyano-2-fluoroanilino)-1-methyl-6-oxo-1,6-dihydro-3-pyridinecarboxamide (above, cascade IC50); Mus musculus [Spicer 2007]
- 0.01 mM for 4-(4-cyano-2-fluoroanilino)-1-methyl-6-oxo-1,6-dihydro-3-pyridinecarboxamide (inhibition of the Raf-MEK-ERK cascade in an isolated enzyme assay); Mus musculus [Spicer 2007]
- 0.01 mM for 4-[2-fluoro-4-(1,1,2,2,3,3,4,4,4-nonafluorobutyl)anilino]-1-methyl-6-oxo-1,6 -dihydro-3-pyridinecarboxamide (above, cascade IC50); Mus musculus [Spicer 2007]
- 0.01 mM for 4-[2-fluoro-4-(1,1,2,2,3,3,4,4,4-nonafluorobutyl)anilino]-1-methyl-6-oxo-1,6 -dihydro-3-pyridinecarboxamide (inhibition of the Raf-MEK-ERK cascade in an isolated enzyme assay); Mus musculus [Spicer 2007]
- 0.01 mM for 4-[2-fluoro-4-(3-hydroxypropyl)anilino]-1-methyl-6-oxo-1,6-dihydro-3-pyridinecarboxamide (above, cascade IC50); Mus musculus [Spicer 2007]
- 0.01 mM for 4-[2-fluoro-4-(3-hydroxypropyl)anilino]-1-methyl-6-oxo-1,6-dihydro-3-pyridinecarboxamide (inhibition of the Raf-MEK-ERK cascade in an isolated enzyme assay); Mus musculus [Spicer 2007]
- 0.01 mM for [5-(aminocarbonyl)-4-(2-fluoro-4-iodoanilino)-2-oxo-1(2H)-pyridinyl]acetic acid (above, cascade IC50); Mus musculus [Spicer 2007]
- 0.01 mM for tert-butyl [5-(aminocarbonyl)-4-(2-fluoro-4-iodoanilino)-2-oxo-1(2H)-pyridinyl]acetate (inhibition of the Raf-MEK-ERK cascade in an isolated enzyme assay); Mus musculus [Spicer 2007]
- 1.2 mM for 4-(2-fluoro-4-iodoanilino)-N,N,1-trimethyl-6-oxo-1,6-dihydro-3-pyridinecarboxamide (cascade IC50); Mus musculus [Spicer 2007]

KM:
- Michaelis-Menten kinetics; Homo sapiens [Zheng 2012]
- 0.000129 mM for K52R-[ERK2] (pH 7.0, 25°C); Homo sapiens [Zheng 2012]
- 0.00016 mM for K53M-[p38alpha] (pH 7.0, 25°C); Homo sapiens [Zheng 2012]
- 0.000184 mM for ERK2 (pH 7.0, 25°C); Homo sapiens [Zheng 2012]
- 0.000205 mM for p38alpha (pH 7.0, 25°C); Homo sapiens [Zheng 2012]
- 0.0533 mM for ATP (pH 7.0, 25°C); Homo sapiens [Zheng 2012]

kcat:
- 0.074 s-1 for K52R-[ERK2] (pH 7.0, 25°C); Homo sapiens [Zheng 2012]
- 0.085 s-1 for ATP (pH 7.0, 25°C); Homo sapiens [Zheng 2012]
- 0.152 s-1 for K53M-[p38alpha] (pH 7.0, 25°C); Homo sapiens [Zheng 2012]
- 0.243 s-1 for p38alpha (pH 7.0, 25°C); Homo sapiens [Zheng 2012]
- 0.503 s-1 for ERK2 (pH 7.0, 25°C); Homo sapiens [Zheng 2012]

Specific activity:
- large scale activity assay with recombinant enzyme in a protein chip consisting of a microwell array with protein covalently attached to the wells via a 3-glycidoxypropyltrimethoxysilane crosslinker, overview; Saccharomyces cerevisiae [Zhu 2000]

Function:
- MEK2 does not affect CSFV replication after blocking the interferon-induced Janus kinase signal transducer and activator of transcription (JAK-STAT) signaling pathway by ruxolitinib, a JAK-STAT-specific inhibitor. U0126 but not PD98059 inhibits CSFV replication; Sus scrofa [Wang 2016a]
- Pfnek3 is a novel dual-specificity kinase of the malarial parasite, displaying both serine/threonine and tyrosine kinase activities, even though it has a HGDLKSTN motif in the catalytic loop that resembles the consensus HRDLKxxN signature found in the serine/threonine kinases. Tyrosine phosphorylation is involved in regulation of the serine/threonine and tyrosine kinase activities of Pfnek3; Plasmodium falciparum [Low 2012]
- anaphylatoxins (mainly C5a) are key players in the initiation of arthritis and utilize the MEK kinase cascade to initiate the disease process; Homo sapiens [Chapman 2011]
- determination of the three-dimensional structure of rice MAPKKs and MAPKs by a homology modelling approach, protein-protein docking to predict MAPKK-MAPK interactions; Oryza sativa Indica Group [Wankhede 2013]
- installation of a cell type-specific expression system, unique in that it allows activation of MKK signaling in cells exhibiting important generalizable behaviors (e.g., cell division and fate acquisition) without the induction of cell death or additional deleterious phenotypes commonly associated with broad activation of MKKs. Determination of influence of functional docking domains of MKKs on MAPK signal output, overview; Arabidopsis thaliana [Lampard 2014]
- installation of a cell type-specific expression system, unique in that it allows activation of MKK signaling in cells exhibiting important generalizable behaviors (e.g., cell division and fate acquisition) without the induction of cell death or additional deleterious phenotypes commonly associated with broad activation of MKKs. Determination of influence of functional docking domains of MKKs on MAPK signal output, overview. The D-domains of MKK7 regulate the subcellular localization of the kinase, overview; Arabidopsis thaliana [Lampard 2014]
- installation of a cell type-specific expression system, unique in that it allows activation of MKK signaling in cells exhibiting important generalizable behaviors (e.g., cell division and fate acquisition) without the induction of cell death or additional deleterious phenotypes commonly associated with broad activation of MKKs. Determination of influence of functional docking domains of MKKs on MAPK signal output, overview. The D-domains of MKK9 regulate the subcellular localization of the kinase, overview; Arabidopsis thaliana [Lampard 2014]
- the interaction between SymRK and SIP2 is conserved among legumes, interaction analysis of SIP2 and SymRK from different legume species, overview; Lotus japonicus [Chen 2012]
- the transient state of apo npMAP2K4 exists between the canonical kinase fold and the aggregation state. The ATP molecule under physiological conditions allows the transient conformation to rapidly assume the canonical kinase fold but the depletion of ATP under conditions of low levels of bioactivity perhaps enhances the transition to the aggregation state; Homo sapiens [Matsumoto 2012]
- evolution (bos5 from Botrytis cinerea, a gene that encodes a mitogen-activated protein kinase kinase (MAPKK), is homologous to OS-5 of Neurospora crassa); Botrytis cinerea [Yan 2010]
- evolution (the enzyme is a member of the MAP kinase family); Homo sapiens [Geng 2015]
- evolution (the protozoan pathogen, Trypanosoma brucei brucei, possesses many protein kinases which show high homology to the catalytic domains of mitogen activated protein kinases (MAPKs) and their upstream regulators. The close relationship of MKK and MKKK kinase domains combined with the phylogenetic distance between trypanosomatids and model organisms makes direct experimentation required to delineate functional attributes of the parasite kinases); Trypanosoma brucei brucei [Jensen 2011]
- malfunction (D-domain mutant CAMKK7DELTAD is inactive toward MPK6 but the activity toward MPK3 is maintained, and the CAMKK7DELTAD mutant loses stomatal cluster-promoting activity); Arabidopsis thaliana [Lampard 2014]
- malfunction (MKK4 is highly mutated and has a pro-oncogenic role in cancers of pancreatic, breast, colon, prostate, skin, and laryngeal squamous cell. Strong association between -1304T>G (rs3826392) polymorphism in the promoter of MKK4 gene and a decreased risk of sporadic colorectal cancer in a southern Chinese population, overview); Homo sapiens [Geng 2015]
- malfunction (VdPbs2 deletion strains exhibit delayed melanin synthesis and reduced formation of microsclerotia, similar to a VdHog1 deletion mutant. When exposed to stresses, VdPbs2 mutants are more sensitive than the wild-type to osmotic agents and peroxide, but more resistant to inhibitors of cell wall synthesis and some fungicides. VdPbs2 deletion mutants exhibit reduced virulence on smoke tree and tobacco seedlings. Transcript analysis revealed´s that three genes(VDAG_08724, VDAG_03661,and VDAG_06340) are consistently downregulated in the 1VdPbs2 mutant compared to that of the wild-type after treated with 1 mM H2O2 for 30 min. Phentypes, overview); Verticillium dahliae [Tian 2016]
- malfunction (an mkk3 mutant shows both a hypersensitive response in plant hormone gibberellin and a less sensitive response in red light signaling. Light-induced MAPK activation in wild-type seedlings and constitutive MAPK phosphorylation in dark-grown mkk3 mutant seedlings are found, respectively. The mkk3-1 mutant displays a gibberellic acid-hypersensitive phenotype in hypocotyl elongation, with an additiona long petiole phenotype); Arabidopsis thaliana [Lee 2015]
- malfunction (bloodstream forms lacking MKK1 show decreased growth at 39°C as compared to the parental line, enzyme knockout phenotype, overview. The two mkk1 knockout clones are moderately more sensitive to temperature stress than the wild-type); Trypanosoma brucei brucei [Jensen 2011]
- malfunction (enzyme ZmMKK1 overexpression in Arabidopsis thaliana plants enhances the tolerance to salt and drought stresses, and the expression of ROS scavenging enzyme- and ABA-related genes, such as POD, CAT, RAB18 and RD29A under salt and drought conditions. ZmMKK1-overexpressing Arabidopsis plants show enhanced sensitivity to abscisic acid in seed germination, root length and stomata aperture); Zea mays [Cai 2014]
- malfunction (enzyme knockout phenotype, overview); Trypanosoma brucei brucei [Jensen 2011]
- malfunction (enzyme mutants show embryonic lethality. Mkk4 knockout embryonic stem cells exhibit diminished p-ATF2 and MEF2C expression, resulting in impaired MHC induction and defective cardiomyocyte differdifferentiation. Loss of MKK4 significantly blocks the induction of Mhca and Mhcb, but had no effect on expression of Mlc. Exogenous MKK4 expression partially restores the ability of Mkk4-/- embryonic stem cells to differentiate into cardiomyocytes. Mice lacking either MKK4 or MKK7 display an analogous embryonic lethal phenotype that may be attributed, at least in part, to insufficient JNK activation); Mus musculus [Wang 2012]
- malfunction (enzyme mutants show embryonic lethality. Mkk7 knockout embryonic stem cells show elevated phosphorylation of MKK4, p38, and ATF2, and increased MEF2C expression. The mutant cells show higher expression of MHC and MLC and enhanced formation of contractile cardiomyocytes. Mice lacking either MKK4 or MKK7 display an analogous embryonic lethal phenotype that may be attributed, at least in part, to insufficient JNK activation); Mus musculus [Wang 2012]
- malfunction (expression of iron superoxide dismutases FSD2 and FSD3 is significantly increased in Arabidopsis in response to NaCl treatment but blocked in transgenic MKK5-RNAi plant, mkk5. Overexpression of MKK5 in wild-type plants enhances their tolerance to salt treatments, while the mkk5 mutant exhibits hypersensitivity to salt stress in germination on salt-containing media. The kinase activity of MPK6 is totally turned off in mkk5, whereas the activity of MPK3 is only partially blocked. MKK5-overexpressing plants exhibit salt tolerance phenotypes); Arabidopsis thaliana [Xing 2015]
- malfunction (genetic inactivation of MKK7 results in an extended period of oscillation in circadian gene expression in mouse embryonic fibroblasts, genetic inactivation of the Mkk7 gene alters circadian gene expression); Mus musculus [Uchida 2012]
- malfunction (genetic inactivation of the Mkk7 gene alters circadian gene expression); Homo sapiens [Uchida 2012]
- malfunction (in both CAMKK4 and CAMKK5, removal of the entire N terminus (CAMKK4/5DELTANextDNint) renders the kinases incapable of inhibiting development during the SPCH and MUTE stages. As with CAMKK4/5 variants lacking D-domains, CAMKK7/9DD variants are generally unable to inhibit stomatal development in the SPCH and MUTE stages); Arabidopsis thaliana [Lampard 2014]
- malfunction (knockdown expression of SIP2 via RNA interference (RNAi) results in drastic reduction of nodules formed in transgenic hairy roots. In these roots, the expression levels of SIP2 and three marker genes for infection thread and nodule primordium formation are downregulated drastically, while the expression of two other MAPKK genes are not altered); Lotus japonicus [Chen 2012]
- malfunction (overexpression of MEK2 significantly promotes the replication of classical swine fever virus,CSFV, whereas knockdown of MEK2 by lentivirus-mediated small hairpin RNAs dramatically inhibits CSFV replication); Sus scrofa [Wang 2016a]
- malfunction (small grain 1, smg1, mutants exhibit small and light grains, dense and erect panicles and comparatively slightly shorter plants. The short grain and panicle phenotypes of smg1 mutants are caused by a defect in cell proliferation. Mutant smg1 forms dense and erect panicles. Mutant phenotype, overview); Oryza sativa Japonica Group [Duan 2014]
- malfunction (the bos5 gene deletion mutant exhibits reduced vegetative growth and strongly impaired conidiation. The mutant also exhibits increased sensitivity to the dicarboximide fungicide iprodione and to osmotic stress mediated by NaCl or KCl. The BcSAK1 protein, the putative downstream component of BOS5, is not phosphorylated in the mutant. Plant inoculation tests show that the mutants are unable to infect cucumber leaves. All of these defects are restored by genetic complementation of the DELTAbcos5-21 mutant with the wild-type bos5 gene); Botrytis cinerea [Yan 2010]
- malfunction (virulence on chestnut and the developmental steps essential for mating are not affected in the DELTAcpkk3 strain. No alterations are reported in DELTAcpkk3, except under hyperosmotic conditions and in the presence of fludioxonil. Phenotype, overview); Cryphonectria parasitica [Moretti 2014]
- malfunction (virulence on chestnut is affected in the DELTAcpkk1 strain which is also unable to complete the developmental steps essential for mating. Phenotype, overview); Cryphonectria parasitica [Moretti 2014]
- malfunction (virulence on chestnut is affected in the DELTAcpkk2 strain which is also unable to complete the developmental steps essential for mating. DELTAcpkk2 mutants show higher sensitivity during growth in medium containing the antibiotic G418, i.e. geneticin. Phenotype, overview); Cryphonectria parasitica [Moretti 2014]
- metabolism (Cpkk1, the Mkk1 orthologue, acts in a phosphorylation cascade essential for cell integrity); Cryphonectria parasitica [Moretti 2014]
- metabolism (Cpkk2 is the Ste7 orthologue involved in the pheromone response pathway); Cryphonectria parasitica [Moretti 2014]
- metabolism (Cpkk3 is the Pbs2 orthologue, the MAP2K activates during the high-osmolarity response); Cryphonectria parasitica [Moretti 2014]
- metabolism (MAPK forms the backbone of four primary signal transduction cascades leading to the phosphorylation and activation of extracellular signal-regulated kinases 1 and 2 (ERK1-2), JNK, p38 and ERK5. The RAS-RAF-MEK-ERK pathway acts as a conduit to transduce signals from receptor tyrosine kinases (RTKs) to the nucleus. This pathway is intimately tied to intracellular machinery involved in cell proliferation, survival and cell migration, overview); Homo sapiens [Chapman 2011]
- metabolism (MEK1 activates the prototypic MAPK pathway by activating enzyme ERK1); Homo sapiens [Zheng 2012]
- metabolism (MKK4 belongs to MAPK pathways known to have involvement in the regulation of apoptosis, inflammation, and tumorigenesis); Homo sapiens [Geng 2015]
- metabolism (mitogen-activated protein kinase (MAPK) cascades play critical roles in signal transduction processes in eukaryotes. The MAPK kinases (MAPKKs) that link MAPKK kinases (MAPKKKs) and MAPKs are key components of MAPK cascades); Gossypium hirsutum [Wang 2016c]
- metabolism (mitogen-activated protein kinase kinase 2 (MEK2) is a kinase that operates immediately upstream of extracellular regulated kinase 1/2 (ERK1/2) and links to Raf and ERK via phosphorylation. The mitogen-activated protein kinase kinase/extracellular regulated kinase (MEK1/2/ERK1/2) cascade is involved in the replication of several members of the Flaviviridae family, including hepatitis C virus and dengue virus, or of classical swine fever virus, a psetivirus in swine); Sus scrofa [Wang 2016a]
- metabolism (signal transduction pathways are integral components of the developmental regulatory network that guides progressive cell fate determination. Essential enzymes MKK4 and MKK7 are upstream kinases of the mitogen-activated protein kinases (MAPKs), responsible for channeling physiological and environmental signals to their cellular responses. In vitro, MKK4 and MKK7 are dispensable for in embryonic stem cell self-renewal and pluripotency maintenance, but they exhibit unique signaling and functional properties in differentiation. MKK4 and MKK7 complemented each other in activation of the JNK-c-Jun cascades and loss of both leads to senescence upon cell differentiation.On the other hand, MKK4 and MKK7 have opposite effects on activation of the p38 cascades during differentiation, MKK4 is required for cardiomyocyte differentiation, while MKK7 represses it); Mus musculus [Wang 2012]
- metabolism (te enzyme MKK5 is part of the MAP kinase cascade, including MEKK1, MKK5, and MPK6, that mediates the salt-induced expression of iron superoxide dismutases. MKK5 interactes with the MEKK1 protein that is also involved in the salt-induced FSD signalling pathway. Salt-induced iron superoxide dismutases FSD2 and FSD3 expressions are influenced by MEKK1 via MKK5-MPK6-coupled signalling. MPK6 is also involved in the MKK5-mediated iron superoxide dismutase signalling pathway in salt stress. The MKK5-MPK3/MPK6 pathway is similar to the flagellin-induced MAPK signalling pathway, MKK4/MKK5-MPK3/MPK6); Arabidopsis thaliana [Xing 2015]
- metabolism (the enzyme is involved in the MAPK signalling network in Oryza sativa); Oryza sativa Indica Group [Wankhede 2013]
- metabolism (the mitogen activated protein kinase kinase (MAPKK) is the central module of MAPK cascade and also a point of signal integration and divergence); Oryza sativa Indica Group [Kumar 2014]
- metabolism (the mitogen-activated protein kinase (MAPK) cascade usually functions as an important signaling network involved in physiological and developmental processes in eukaryotes. The MAPK cascade is usually composed of sequential activations of three classes of Ser/Thr protein kinases: MAPK (MPK), MAPK kinase (MKK), and MAPK kinase kinase (MKKK). The MAPK kinase (MKK) gene family has relatively few members in canonical MAPK cascade gene families, which are classified into four groups (A to D) based on the sequence similarities); Arabidopsis thaliana [Lee 2015]
- metabolism (the p38 pathway is activated by MKK3, MKK4, and MKK6); Homo sapiens [Zheng 2012]
- metabolism the mitogen activated protein kinase (MAPK) kinase (MKK) is a key component of MAPK cascade that plays important roles in intra and extra cellular signaling in plants; Oryza sativa Indica Group [Kumar 2013]
- physiological function (GhMKK3 plays an important role in drought tolerance in cotton. Expression of GhPIP1 and GhMPK7 is induced in a MKK3-dependent manner by abscisic acid and drought); Gossypium hirsutum [Wang 2016c]
- physiological function (MEK signaling directly impacts both the expression of these cytokines and their downstream activation pathways); Homo sapiens [Chapman 2011]
- physiological function (MKK3 acts in negative regulation in darkness and in light-induced MAPK activation during darklight transition); Arabidopsis thaliana [Lee 2015]
- physiological function (MKK4 regulates Jun N-terminal kinase (JNK) and differentiating cell survival. And MKK4 is required for p38 activation and cardiomyocyte differentiation. Enzymes MKK4 and MKK7 have complementary and distinct roles in embryonic stem cell differentiation); Mus musculus [Wang 2012]
- physiological function (MKK7 regulates Jun N-terminal kinase (JNK) and differentiating cell survival. Enzymes MKK4 and MKK7 have complementary and distinct roles in embryonic stem cell differentiation. MKK7 reduces p38 activation); Mus musculus [Wang 2012]
- physiological function (SIP2 represents a typical plant mitogen-activated protein kinase kinase (MAPKK) and exhibits autophosphorylation and transphosphorylation activities. SymRK may serve as a negative regulator of the SIP2 signaling pathway. SymRK and SIP2 interaqct and are both protein kinases. The kinase domain of SIP2 is responsible for its interaction with SymRK. Essential role of SIP2 in the early symbiosis signaling and nodule organogenesis); Lotus japonicus [Chen 2012]
- physiological function (alternative splicing of MEK1 leads to variants MEK1-X1 and MEK1-X2 both localized in the cytoplasm. MEK1-X2 is induced by salt stress. Overexpression of MEK1-X2 leads to a higher increase rate of glycerol production compared to the control and MEK1-X1 overexpression under salt stress. Under salt stress, the expression of GPDH2/3/5/6 increases in MEK1-X2 overexpression strains compared to the control. Overexpression of MEK1-X1 increases the proline content and reduces the malondialdehyde content under salt stress, and MEK1-X1 is able to regulate oxidative stress. MEK1-X2 can interact with MAPKKK1/2/3/9/10/17 and MAPK1. MEK1-X1 interacts with neither upstream MAPKKK nor downstream MAPK. MEK1-X2 overexpressing transgenic lines increase the expression of MAPKKK1/3/10/17 and MAPK1, and MEK1-X2 RNAi lines decrease the expression of MAPKKK2/10/17); Dunaliella salina [Tang 2020]
- physiological function (disruption of the PBS2 gene leads to sensitivity to hyperosmosis and high salt concentration as well as resistance to the fungicide fludioxonil. No obvious difference in virulence is observed between the null mutant and the wild-type strain); Colletotrichum gloeosporioides [Lin 2018]
- physiological function (enzyme ZmMKK1 might act as an ABA- and ROS-dependent protein kinase in positive modulation of salt and drought tolerance. ZmMKK1 prevents chlorophylls degradation to maintain plants photosynthesis under salt stress, and ZmMKK1 enhances the drought tolerance of transgenic plants); Zea mays [Cai 2014]
- physiological function (expression of active MKK10 induces cell death in both maize mesophyll protoplasts and transgenic Arabidopsis thaliana plants. MKK10 leads to MPK3 and MPK6 activation, ROS accumulation and ethylene production in Arabidopsis thaliana. Maize MPK3 and MPK7, the orthologues of Arabidopsis MPK3 and MPK6, interact and are phosphorylated by MKK10 in vitro. MKK10-induced cell death in Arabidopsis thaliana transgenic plants requires the activation of MPK6 and MPK3, and production of ethylene and ROS is involved in MKK10-induced cell death); Zea mays [Chang 2017]
- physiological function (gene SMG1 encodes enzyme MKK4 (OsMKK4), which influences grain size by promoting cell proliferation, SMG1 influences panicle size and shape. OsMKK4 influences brassinosteroid (BR) responses and the expression of BR-related genes. Enzyme OsMKK4 is a factor for grain size, and links the MAPK pathways and brassinosteroids in grain growth); Oryza sativa Japonica Group [Duan 2014]
- physiological function (identification and analysis of the interaction network between members of Oryza sativa mitogen activated protein kinase kinase (MAPKK) and mitogen activated protein kinase (MAPK) overview); Oryza sativa Indica Group [Wankhede 2013]
- physiological function (isoform MKK7gamma, product of alternative splicing, binds directly to calcineurin through its PIIVIT motif in vitro, immunoprecipitates with calcineurin from cell extracts, and exhibits fluorescence resonance energy transfer with calcineurin in the cytoplasm but not in the nucleus of living cells. Isoforms alpha and beta exhibit no direct binding or fluorescence resonance energy transfer with calcineurin and are localized more in the nucleus than the cytoplasm. The inhibition of calcineurin phosphatase activity increases the basal phosphorylation of MKK7gamma but not MKK7beta. Deletion of the MKK7gamma PIIVIT motif eliminates FRET with calcineurin and promotes MKK7gamma redistribution to the nucleus. The inhibition of calcineurin phosphatase activity in vascular smooth muscle cells, which express MKK7gamma mRNA, enhances c-Jun N-terminal kinase activation); Homo sapiens [Gibson 2019]
- physiological function (isozymes MKK4/5/7/9 affect stomatal development, the D-domains of MKK7/9 are important in regulating subcellular localization of the kinases and this localization is necessary for stomatal promoting activity, overview. Additional regions of MKK4/5 function as MKK specificity determinants in vivo. A 14-3-3 binding site in the D-domain of MKK4 contributes to MKK4 function. When rendered constitutively active, four MAPK kinases (MKKs), MKK4/5/7/9, are capable of perturbing stomatal development, the kinases comprise two pairs, MKK4/5 and MKK7/9, with both overlapping and divergent functions. The behavior of MKK4 mirrors that of MKK5 and MKK7 mirrors that of MKK9 in the stomatal lineage); Arabidopsis thaliana [Lampard 2014]
- physiological function (isozymes MKK4/5/7/9 affect stomatal development, the D-domains of MKK7/9 are important in regulating subcellular localization of the kinases and this localization is necessary for stomatal promoting activity, overview. Additional regions of MKK4/5 function as MKK specificity determinants in vivo. When rendered constitutively active, four MAPK kinases (MKKs), MKK4/5/7/9, are capable of perturbing stomatal development, the kinases comprise two pairs, MKK4/5 and MKK7/9, with both overlapping and divergent functions. The behavior of MKK4 mirrors that of MKK5 and MKK7 mirrors that of MKK9 in the stomatal lineage); Arabidopsis thaliana [Lampard 2014]
- physiological function (isozymes MKK4/5/7/9 affect stomatal development, the D-domains of MKK7/9 are important in regulating subcellular localization of the kinases and this localization is necessary for stomatal promoting activity, overview. When rendered constitutively active, four MAPK kinases (MKKs), MKK4/5/7/9, are capable of perturbing stomatal development, the kinases comprise two pairs, MKK4/5 and MKK7/9, with both overlapping and divergent functions. The behavior of MKK4 mirrors that of MKK5 and MKK7 mirrors that of MKK9 in the stomatal lineage); Arabidopsis thaliana [Lampard 2014]
- physiological function (kinase p38alpha MAPK is activated and forms a disulfide-bound heterodimer with MAP2K3 (MKK3) in rat cardiomyocytes and isolated hearts exposed to H2O2. The disulfide heterodimer is sensitive to reduction by mercaptoethanol and is enhanced by the thioredoxin-reductase inhibitor auranofin. The C119S mutation of p38alpha decreases whereas the C162S mutation increases the dimer formation. Disulfide heterodimer formation is abolished in H9C2 cells expressing both MKK3 and p38alpha C119S/C162S and subjected to simulated ischemia and reperfusion. The p38alphaC119S/C162S mutants do not exhibit appreciable alteration in activating dual phosphorylation); Rattus norvegicus [BRENDA reference 761466]
- physiological function (mitogen activated kinase kinase gene MKK1 is not essential in the pathogenic bloodstream stage of Trypanosoma brucei, no effcts on growth and virulence either in vitro or in vivo. Trypanosoma brucei MKK1 does not appear to play a significant role in flagellar biogenesis); Trypanosoma brucei brucei [Jensen 2011]
- physiological function (mitogen activated kinase kinase gene MKK5 is not essential in the pathogenic bloodstream stage of Trypanosoma brucei, no effcts on growth and virulence either in vitro or in vivo); Trypanosoma brucei brucei [Jensen 2011]
- physiological function (mitogen-activated protein kinase kinase 2, a novel E2-interacting protein, promotes the growth of classical swine fever virus, CSFV, via attenuation of the JAK-STAT signaling pathway. The MEK2-E2 interaction occurs during the late stage of CSFV replication and requires the C-termini of MEK2, residues 266 to 400, and E2); Sus scrofa [Wang 2016a]
- physiological function (mitogen-activated protein kinase kinase 3, MKK3, overexpression induces cell cycle arrest via p38 activation mediated Bmi-1 downregulation in hepatocellular carcinoma. MKK3 as a tumor suppressor. MKK3 overexpression suppresses HepG2 and PLC-PRF-5 cell proliferation and induces cell cycle arrest in the two cell lines. In addition, MKK3 overexpression upregulates the cyclin-dependent kinase inhibitors, p16 INK4A and p15 INK4B in hepatocellular carcinoma cells. Their negative regulator, Bim?1, is downregulated following MKK3 overexpression. MKK3 activates p38 in hepatocellular carcinoma cells and SB203580, a p38 inhibitor, reverses the tumor suppressive effect of MKK3); Homo sapiens [Wang 2016b]
- physiological function (mitogen-activated protein kinase kinase 4 (MAP2K4) plays a crucial role in the stress-activated signal cascade and is enzymatically regulated by ligand or substrate binding, and/or post-translational modification); Homo sapiens [Matsumoto 2012]

References:
[Zhu 2000] Zhu, H.; Klemic, J.F.; Chang, S.; Bertone, P.; Casamayor, A.; Klemic, K.G.; Smith, D.; Gerstein, M.; Reed, M.A.; Snyder, M. Analysis of yeast protein kinases using protein chips (2000), Nat. Genet., 26, 283-289.
[Spicer 2007] Spicer, J.A.; Rewcastle, G.W.; Kaufman, M.D.; Black, S.L.; Plummer, M.S.; Denny, W.A.; Quin, J.; Shahripour, A.B.; Barrett, S.D.; Whitehead, C.E.; Milbank, J.B.; Ohren, J.F.; Gowan, R.C.; Omer, C.; Camp, H.S.; Esmaeil, N.; Moore, K.; Sebolt-Leopold, J.S.; Pryzbranowski, S.; Merriman, R.L.; Ortwine, D.F.; Warmus, 4-anilino-5-carboxamido-2-pyridone derivatives as noncompetitive inhibitors of mitogen-activated protein kinase kinase (2007), J. Med. Chem., 50, 5090-5102.
[Zheng 2012] Zheng, L.S.; Zhang, Y.Y.; Wu, J.W.; Wu, Z.; Zhang, Z.Y.; Wang, Z.X. A continuous spectrophotometric assay for mitogen-activated protein kinase kinases (2012), Anal. Biochem., 421, 191-197.
[Matsumoto 2012] Matsumoto, T.; Kinoshita, T.; Kirii, Y.; Tada, T.; Yamano, A. Crystal and solution structures disclose a putative transient state of mitogen-activated protein kinase kinase 4 (2012), Biochem. Biophys. Res. Commun., 425, 195-200.
[Low 2012] Low, H.; Chua, C.S.; Sim, T.-S. Plasmodium falciparum possesses a unique dual-specificity serine/threonine and tyrosine kinase, Pfnek3 (2012), Cell. Mol. Life Sci., 69, 1523-1535.
[Jensen 2011] Jensen, B.C.; Kifer, C.T.; Parsons, M. Trypanosoma brucei: two mitogen activated protein kinase kinases are dispensable for growth and virulence of the bloodstream form (2011), Exp. Parasitol., 128, 250-255.
[Chapman 2011] Chapman, M.S.; Miner, J.N. Novel mitogen-activated protein kinase kinase inhibitors (2011), Expert Opin. Investig. Drugs, 20, 209-220.
[Tian 2016] Tian, L.; Wang, Y.; Yu, J.; Xiong, D.; Zhao, H.; Tian, C. The mitogen-activated protein kinase kinase VdPbs2 of Verticillium dahliae regulates microsclerotia formation, stress response, and plant infection (2016), Front. Microbiol., 7, 1532.
[Yan 2010] Yan, L.; Yang, Q.; Sundin, G.W.; Li, H.; Ma, Z. The mitogen-activated protein kinase kinase BOS5 is involved in regulating vegetative differentiation and virulence in Botrytis cinerea (2010), Fungal Genet. Biol., 47, 753-760.
[Wang 2012] Wang, J.; Chen, L.; Ko, C.I.; Zhang, L.; Puga, A.; Xia, Y. Distinct signaling properties of mitogen-activated protein kinase kinases 4 (MKK4) and 7 (MKK7) in embryonic stem cell (ESC) differentiation (2012), J. Biol. Chem., 287, 2787-2797.
[Uchida 2012] Uchida, Y.; Osaki, T.; Yamasaki, T.; Shimomura, T.; Hata, S.; Horikawa, K.; Shibata, S.; Todo, T.; Hirayama, J.; Nishina, H. Involvement of stress kinase mitogen-activated protein kinase kinase 7 in regulation of mammalian circadian clock (2012), J. Biol. Chem., 287, 8318-8326.
[Xing 2015] Xing, Y.; Chen, W.H.; Jia, W.; Zhang, J. Mitogen-activated protein kinase kinase 5 (MKK5)-mediated signalling cascade regulates expression of iron superoxide dismutase gene in Arabidopsis under salinity stress (2015), J. Exp. Bot., 66, 5971-5981.
[Cai 2014] Cai, G.; Wang, G.; Wang, L.; Liu, Y.; Pan, J.; Li, D. A maize mitogen-activated protein kinase kinase, ZmMKK1, positively regulated the salt and drought tolerance in transgenic Arabidopsis (2014), J. Plant Physiol., 171, 1003-1016.
[Wang 2016a] Wang, J.; Chen, S.; Liao, Y.; Zhang, E.; Feng, S.; Yu, S.; Li, L.F.; He, W.R.; Li, Y.; Luo, Y.; Sun, Y.; Zhou, M.; Wang, X.; Munir, M.; Li, S.; Qiu, H.J. Mitogen-activated protein kinase kinase 2 (MEK2), a novel E2-interacting protein, promotes the growth of classical swine fever virus via attenuation of the JAK-STAT signaling pathway (2016), J. Virol., 90, 10271-10283.
[Geng 2015] Geng, P.; Ou, J.; Xie, G.; Li, J.; Zhao, X.; Xiang, L.; Liao, Y.; Wang, N.; Liang, H. Mitogen-activated protein kinase kinase 4 gene polymorphism and cancer risk (2015), Medicine (Baltimore), 94, e0938.
[Lee 2015] Lee, H. Mitogen-activated protein kinase kinase 3 is required for regulation during dark-light transition (2015), Mol. Cells, 38, 651-656.
[Wang 2016b] Wang, L.; Chen, C.; Feng, S.; Lei, P.; Tian, J. Mitogen-activated protein kinase kinase 3 induces cell cycle arrest via p38 activation mediated Bmi-1 downregulation in hepatocellular carcinoma (2016), Mol. Med. Rep., 13, 243-248.
[Moretti 2014] Moretti, M.; Rossi, M.; Ciuffo, M.; Turina, M. Functional characterization of the three mitogen-activated protein kinase kinases (MAP2Ks) present in the Cryphonectria parasitica genome reveals the necessity of Cpkk1 and Cpkk2, but not Cpkk3, for pathogenesis on chestnut (Castanea spp.) (2014), Mol. Plant Pathol., 15, 500-512.
[Wang 2016c] Wang, C.; Lu, W.; He, X.; Wang, F.; Zhou, Y.; Guo, X.; Guo, X. The cotton mitogen-activated protein kinase kinase 3 functions in drought tolerance by regulating stomatal responses and root growth (2016), Plant Cell Physiol., 57, 1629-1642.
[Chen 2012] Chen, T.; Zhu, H.; Ke, D.; Cai, K.; Wang, C.; Gou, H.; Hong, Z.; Zhang, Z. A MAP kinase kinase interacts with SymRK and regulates nodule organogenesis in Lotus japonicus (2012), Plant Cell, 24, 823-838.
[Lampard 2014] Lampard, G.R.; Wengier, D.L.; Bergmann, D.C. Manipulation of mitogen-activated protein kinase kinase signaling in the Arabidopsis stomatal lineage reveals motifs that contribute to protein localization and signaling specificity (2014), Plant Cell, 26, 3358-3371.
[Duan 2014] Duan, P.; Rao, Y.; Zeng, D.; Yang, Y.; Xu, R.; Zhang, B.; Dong, G.; Qian, Q.; Li, Y. SMALL GRAIN 1, which encodes a mitogen-activated protein kinase kinase 4, influences grain size in rice (2014), Plant J., 77, 547-557.
[Kumar 2014] Kumar, K.; Sinha, A.K. Genome-wide transcriptome modulation in rice transgenic lines expressing engineered mitogen activated protein kinase kinase 6 (2014), Plant Signal. Behav., 9, e28502.
[Wankhede 2013] Wankhede, D.P.; Misra, M.; Singh, P.; Sinha, A.K. Rice mitogen activated protein kinase kinase and mitogen activated protein kinase interaction network revealed by in-silico docking and yeast two-hybrid approaches (2013), PLoS ONE, 8, e65011.
[Kumar 2013] Kumar, K.; Sinha, A.K. Overexpression of constitutively active mitogen activated protein kinase kinase 6 enhances tolerance to salt stress in rice (2013), Rice (N.Y.), 6, 25.
[Tang 2020] Tang, Z.; Cao, X.; Zhang, Y.; Jiang, J.; Qiao, D.; Xu, H.; Cao, Y. Two splice variants of the DsMEK1 mitogen-activated protein kinase kinase (MAPKK) are involved in salt stress regulation in Dunaliella salina in different ways (2020), Biotechnol. Biofuels, 13, 147 .
[Lin 2018] Lin, C.; Huang, G.; Zheng, F.; Miao, W. Functional characterization of CgPBS2, a MAP kinase kinase in Colletotrichum gloeosporioides, using osmotic stress sensitivity as a selection marker (2018), Eur. J. Plant Pathol., 152, 801-813 .
[BRENDA reference 761466] BRENDA reference 761466 
[Gibson 2019] Gibson, E.S.; Woolfrey, K.M.; Li, H.; Hogan, P.G.; Nemenoff, R.A.; Heasley, L.E.; DellAcqua, M.L. Subcellular localization and activity of the mitogen-activated protein kinase kinase 7 (MKK7) gamma isoform are regulated through binding to the phosphatase calcineurin (2019), Mol. Pharmacol., 95, 20-32 .
[Chang 2017] Chang, Y.; Yang, H.; Ren, D.; Li, Y. Activation of ZmMKK10, a maize mitogen-activated protein kinase kinase, induces ethylene-dependent cell death (2017), Plant Sci., 264, 129-137 .